Probable glutamate dehydrogenase 3 (GSH3, UniProt Q9S7A0)

Organism: Arabidopsis thaliana
EC: 1.4.1.3

Reactions catalysed:
Oxoglutaric acid + Ammonium + NADPH <=> NADP + Water + L-Glutamic acid